Pathway: Toll-like receptor signaling pathway - Homo sapiens (human)
KEGG pathway hsa04620
Organism: Homo sapiens (human) (Eukaryotes > Animals > Mammals > Primates)
Class: Organismal Systems > Immune system

Specific families of pattern recognition receptors are responsible for detecting microbial pathogens and generating innate immune responses. Toll-like receptors (TLRs) are membrane-bound receptors identified as homologs of Toll in Drosophila. Mammalian TLRs are expressed on innate immune cells, such as macrophages and dendritic cells, and respond to the membrane components of Gram-positive or Gram-negative bacteria. Pathogen recognition by TLRs provokes rapid activation of innate immunity by inducing production of proinflammatory cytokines and upregulation of costimulatory molecules. TLR signaling pathways are separated into two groups: a MyD88-dependent pathway that leads to the production of proinflammatory cytokines with quick activation of NF-{kappa}B and MAPK, and a MyD88-independent pathway associated with the induction of IFN-beta and IFN-inducible genes, and maturation of dendritic cells with slow activation of NF-{kappa}B and MAPK.

Interactions and regulation:
TLR1 binds TLR2.
TLR2 activates RAC1 and the complex of MYD88 + TOLLIP + TIRAP.
RAC1 activates PIK3CA group (PIK3CA, PIK3CB, PIK3CD, PIK3R1, PIK3R2, PIK3R3).
PIK3CA group indirectly activates AKT3/AKT1/AKT2.
AKT3/AKT1/AKT2 indirectly activates NFKB1/RELA.
NFKB1/RELA induces expression of TNF, IL1B, IL6, IL12A/IL12B, CXCL8, CCL5, CCL3L3/CCL3/CCL3L1 and CCL4L1/CCL4/CCL4L2.
LY96 binds TLR4.
TLR4 activates MYD88 and TICAM2.
TICAM2 activates TICAM1.
TICAM1 activates TRAF3 and the complex of TRAF6 + RIPK1.
The complex of TRAF6 + RIPK1 activates MAP3K7.
MAP3K7 activates IKBKB, MAP2K3/MAP2K6 and MAP2K7/MAP2K4 by phosphorylation.
IKBKB phosphorylates NFKBIA.
NFKBIA inhibits NFKB1/RELA.
MAP2K7/MAP2K4 phosphorylates MAPK8/MAPK9/MAPK10.
MAPK8/MAPK9/MAPK10 phosphorylates FOS/JUN.
FOS/JUN induces expression of TNF, IL1B, IL6, IL12A/IL12B, CXCL8, CCL5, CCL3L3/CCL3/CCL3L1 and CCL4L1/CCL4/CCL4L2.
MAP2K3/MAP2K6 phosphorylates MAPK14 group (MAPK14, MAPK11, MAPK13, MAPK12).
MAPK14 group activates FOS/JUN.
TRAF3 activates the complex of TBK1 + IKBKE.
The complex of TBK1 + IKBKE activates IRF7 and IRF3 by phosphorylation.
IRF7 induces expression of IFNA1 group (IFNA1, IFNA2, IFNA4, IFNA5, IFNA6, IFNA7, IFNA8, IFNA10, IFNA13, IFNA14, IFNA16, IFNA17, IFNA21) and IFNB1.
IRF3 induces expression of CD40, CD80, CD86, IFNB1, CXCL10, CXCL11 and CXCL9.
MYD88 activates the complex of IRAK1 + IRAK4 and FADD.
FADD activates CASP8.
The complex of IRAK1 + IRAK4 activates TRAF6.
TRAF6 activates MAP3K7 and IRF5.
IRF5 induces expression of TNF, IL1B, IL6, IL12A/IL12B, CXCL8, CCL5, CCL3L3/CCL3/CCL3L1, IFNA1 group and IFNB1.
IRF5 is linked to CCL4L1/CCL4/CCL4L2 (relation type not given).
TLR6 binds TLR2.
CD14 activates TLR4.
The complex of MYD88 + TIRAP activates TRAF6.
TAB1 binds TAB2 and MAP3K7.
The complex of IKBKB + CHUK + IKBKG activates NFKB1.
TLR5 activates MYD88.
RIPK1 inhibits TRAF6.
MAP3K8 inhibits NFKB1.
MAP3K8 phosphorylates MAP2K1/MAP2K2.
MAP2K1/MAP2K2 phosphorylates MAPK1/MAPK3.
MAPK1/MAPK3 activates FOS/JUN.
TLR9 activates MYD88.
MYD88 activates IRAK1.
TLR3 activates TICAM1.
TLR7/TLR8 binds MYD88.
IRAK4 binds TRAF6.
IRAK4 activates IRAK1 by phosphorylation.
IRAK1 activates IRF7 by phosphorylation.
TRAF6 activates IRF7 by phosphorylation.
SPP1 activates IRF7.
CHUK phosphorylates IRF7.
IFNA1 group activates IFNAR1/IFNAR2.
IFNAR1/IFNAR2 activates JAK1 and TYK2.
TYK2 activates the complex of IRF9 + STAT2 + STAT1.
The complex of IRF9 + STAT2 + STAT1 induces expression of CXCL10 and CXCL11.
JAK1 activates the complex of IRF9 + STAT2 + STAT1.
IFNB1 activates IFNAR1/IFNAR2.
STAT1 induces expression of CXCL9.

Genes:
AKT3 (10000): AKT serine/threonine kinase 3 [K04456; EC 2.7.11.1]
TLR6 (10333): toll like receptor 6 [K10169]
IRF9 (10379): interferon regulatory factor 9 [K04693]
TAB1 (10454): TGF-beta activated kinase 1 (MAP3K7) binding protein 1 [K04403]
P3R3URF-PIK3R3 (110117499): P3R3URF-PIK3R3 readthrough [K02649]
TIRAP (114609): TIR domain containing adaptor protein [K05403]
CHUK (1147): component of inhibitor of nuclear factor kappa B kinase complex [K04467; EC 2.7.11.10]
MAP3K8 (1326): mitogen-activated protein kinase kinase kinase 8 [K04415; EC 2.7.11.25]
MAPK14 (1432): mitogen-activated protein kinase 14 [K04441; EC 2.7.11.24]
TICAM1 (148022): TIR domain containing adaptor molecule 1 [K05842]
CTSK (1513): cathepsin K [K01371; EC 3.4.22.38]
AKT1 (207): AKT serine/threonine kinase 1 [K04456; EC 2.7.11.1]
AKT2 (208): AKT serine/threonine kinase 2 [K04456; EC 2.7.11.1]
TAB2 (23118): TGF-beta activated kinase 1 (MAP3K7) binding protein 2 [K04404]
FOS (2353): Fos proto-oncogene, AP-1 transcription factor subunit [K04379]
LY96 (23643): lymphocyte antigen 96 [K05400]
TBK1 (29110): TANK binding kinase 1 [K05410; EC 2.7.11.10]
IFNA1 (3439): interferon alpha 1 [K05414]
IFNA2 (3440): interferon alpha 2 [K05414]
IFNA4 (3441): interferon alpha 4 [K05414]
IFNA5 (3442): interferon alpha 5 [K05414]
IFNA6 (3443): interferon alpha 6 [K05414]
IFNA7 (3444): interferon alpha 7 [K05414]
IFNA8 (3445): interferon alpha 8 [K05414]
IFNA10 (3446): interferon alpha 10 [K05414]
IFNA13 (3447): interferon alpha 13 [K05414]
IFNA14 (3448): interferon alpha 14 [K05414]
IFNA16 (3449): interferon alpha 16 [K05414]
IFNA17 (3451): interferon alpha 17 [K05414]
IFNA21 (3452): interferon alpha 21 [K05414]
IFNAR1 (3454): interferon alpha and beta receptor subunit 1 [K05130]
IFNAR2 (3455): interferon alpha and beta receptor subunit 2 [K05131]
IFNB1 (3456): interferon beta 1 [K05415]
TICAM2 (353376): TIR domain containing adaptor molecule 2 [K05409]
IKBKB (3551): inhibitor of nuclear factor kappa B kinase subunit beta [K07209; EC 2.7.11.10]
IL1B (3553): interleukin 1 beta [K04519]
IL6 (3569): interleukin 6 [K05405]
CXCL8 (3576): C-X-C motif chemokine ligand 8 [K10030]
IL12A (3592): interleukin 12A [K05406]
IL12B (3593): interleukin 12B [K05425]
CXCL10 (3627): C-X-C motif chemokine ligand 10 [K12671]
IRAK1 (3654): interleukin 1 receptor associated kinase 1 [K04730; EC 2.7.11.1]
IRF3 (3661): interferon regulatory factor 3 [K05411]
IRF5 (3663): interferon regulatory factor 5 [K09446]
IRF7 (3665): interferon regulatory factor 7 [K09447]
JAK1 (3716): Janus kinase 1 [K11217; EC 2.7.10.2]
JUN (3725): Jun proto-oncogene, AP-1 transcription factor subunit [K04448]
CCL4L1 (388372): C-C motif chemokine ligand 4 like 1 [K12964]
LBP (3929): lipopolysaccharide binding protein [K05399]
CCL3L3 (414062): C-C motif chemokine ligand 3 like 3 [K05408]
CXCL9 (4283): C-X-C motif chemokine ligand 9 [K05416]
MYD88 (4615): MYD88 innate immune signal transduction adaptor [K04729]
NFKB1 (4790): nuclear factor kappa B subunit 1 [K02580]
NFKBIA (4792): NFKB inhibitor alpha [K04734]
IRAK4 (51135): interleukin 1 receptor associated kinase 4 [K04733; EC 2.7.11.1]
TLR7 (51284): toll like receptor 7 [K05404]
TLR8 (51311): toll like receptor 8 [K10170]
PIK3CA (5290): phosphatidylinositol-4,5-bisphosphate 3-kinase catalytic subunit alpha [K00922; EC 2.7.1.153]
PIK3CB (5291): phosphatidylinositol-4,5-bisphosphate 3-kinase catalytic subunit beta [K00922; EC 2.7.1.153]
PIK3CD (5293): phosphatidylinositol-4,5-bisphosphate 3-kinase catalytic subunit delta [K00922; EC 2.7.1.153]
PIK3R1 (5295): phosphoinositide-3-kinase regulatory subunit 1 [K02649]
PIK3R2 (5296): phosphoinositide-3-kinase regulatory subunit 2 [K02649]
TLR9 (54106): toll like receptor 9 [K10161]
TOLLIP (54472): toll interacting protein [K05402]
MAPK1 (5594): mitogen-activated protein kinase 1 [K04371; EC 2.7.11.24]
MAPK3 (5595): mitogen-activated protein kinase 3 [K04371; EC 2.7.11.24]
MAPK8 (5599): mitogen-activated protein kinase 8 [K04440; EC 2.7.11.24]
MAPK11 (5600): mitogen-activated protein kinase 11 [K04441; EC 2.7.11.24]
MAPK9 (5601): mitogen-activated protein kinase 9 [K04440; EC 2.7.11.24]
MAPK10 (5602): mitogen-activated protein kinase 10 [K04440; EC 2.7.11.24]
MAPK13 (5603): mitogen-activated protein kinase 13 [K04441; EC 2.7.11.24]
MAP2K1 (5604): mitogen-activated protein kinase kinase 1 [K04368; EC 2.7.12.2]
MAP2K2 (5605): mitogen-activated protein kinase kinase 2 [K04369; EC 2.7.12.2]
MAP2K3 (5606): mitogen-activated protein kinase kinase 3 [K04432; EC 2.7.12.2]
MAP2K6 (5608): mitogen-activated protein kinase kinase 6 [K04433; EC 2.7.12.2]
MAP2K7 (5609): mitogen-activated protein kinase kinase 7 [K04431; EC 2.7.12.2]
RAC1 (5879): Rac family small GTPase 1 [K04392]
RELA (5970): RELA proto-oncogene, NF-kB subunit [K04735]
MAPK12 (6300): mitogen-activated protein kinase 12 [K04441; EC 2.7.11.24]
CCL3 (6348): C-C motif chemokine ligand 3 [K05408]
CCL3L1 (6349): C-C motif chemokine ligand 3 like 1 [K05408]
CCL4 (6351): C-C motif chemokine ligand 4 [K12964]
CCL5 (6352): C-C motif chemokine ligand 5 [K12499]
CXCL11 (6373): C-X-C motif chemokine ligand 11 [K12672]
MAP2K4 (6416): mitogen-activated protein kinase kinase 4 [K04430; EC 2.7.12.2]
SPP1 (6696): secreted phosphoprotein 1 [K06250]
STAT1 (6772): signal transducer and activator of transcription 1 [K11220]
STAT2 (6773): signal transducer and activator of transcription 2 [K11221]
MAP3K7 (6885): mitogen-activated protein kinase kinase kinase 7 [K04427; EC 2.7.11.25]
TLR1 (7096): toll like receptor 1 [K05398]
TLR2 (7097): toll like receptor 2 [K10159]
TLR3 (7098): toll like receptor 3 [K05401]
TLR4 (7099): toll like receptor 4 [K10160]
TLR5 (7100): toll like receptor 5 [K10168]
TNF (7124): tumor necrosis factor [K03156]
TRAF3 (7187): TNF receptor associated factor 3 [K03174]
TRAF6 (7189): TNF receptor associated factor 6 [K03175; EC 2.3.2.27]
TYK2 (7297): tyrosine kinase 2 [K11219; EC 2.7.10.2]
CASP8 (841): caspase 8 [K04398; EC 3.4.22.61]
PIK3R3 (8503): phosphoinositide-3-kinase regulatory subunit 3 [K02649]
IKBKG (8517): inhibitor of nuclear factor kappa B kinase regulatory subunit gamma [K07210]
RIPK1 (8737): receptor interacting serine/threonine kinase 1 [K02861; EC 2.7.11.1]
FADD (8772): Fas associated via death domain [K02373]
CD14 (929): CD14 molecule [K04391]
CD80 (941): CD80 molecule [K05412]
CD86 (942): CD86 molecule [K05413]
CCL4L2 (9560): C-C motif chemokine ligand 4 like 2 [K12964]
CD40 (958): CD40 molecule [K03160]
IKBKE (9641): inhibitor of nuclear factor kappa B kinase subunit epsilon [K07211; EC 2.7.11.10]

Network elements:
TLR3-IRF7 signaling pathway (N00148): TLR3 -> TICAM1 -> TRAF3 -> (IKBKE+TBK1) -> IRF7 => IFNA
TLR3-IRF3 signaling pathway (N00149): TLR3 -> TICAM1 -> TRAF3 -> (IKBKE+TBK1) -> IRF3 -> (CREBBP,EP300) => IFNB1
Type I IFN signaling pathway (N00150): (IFNA,IFNB1) -> (IFNAR1+IFNAR2) -> (JAK1,TYK2) -> (STAT1+STAT2+IRF9) => (IRF7,EIF2AK2)
TLR1/2/4-NFKB signaling pathway (N00435): (TLR1,TLR2,TLR4) -> (TIRAP+MYD88) -> (IRAK4+IRAK1) -> (TRAF6+TAK1+TAB2) -> IKK -> NFKBIA -> NFKB => (TNF,IL6,IL12A,IL12B)
TLR2/4-MAPK signaling pathway (N00438): (TLR2,TLR4) -> (TIRAP+MYD88) -> (IRAK4+IRAK1) -> (TRAF6+TAK1+TAB2) -> (MEK,MKK3/6,MKK4/7) -> (ERK,p38,JNK) -> AP1
TLR4-IRF3/7 signaling pathway (N00553): TLR4 -> TICAM2 -> TICAM1 -> TRAF3 -> (IKBKE+TBK1) -> (IRF3,IRF7) => IFNB1
TLR7/9-IRF7 signaling pathway (N00690): (TLR7,TLR9) -> MYD88 -> (IRAK4+IRAK1) -> IRF7 => (IFNA,IFNB1)
TLR7/8/9-IRF5 signaling pathway (N01543): (TLR7+TLR8+TLR9) -> MYD88 -> (IRAK4+IRAK1) -> TRAF6 -> IRF5 => (IFNA,IFNB1)
TLR5-NFKB signaling pathway (N01566): TLR5 -> (MYD88) -> (IRAK4+IRAK1) -> (TRAF6+TAK1+TAB2) -> IKK -> NFKBIA -> NFKB => (TNF,IL6,IL12A,IL12B)

Drugs:
Interferon alfa-2a (USAN/INN); Interferon beta-1b (USAN/INN); Bropirimine (JAN/USAN/INN); Imiquimod (JAN/USP/INN); Interferon alfacon-1 (USAN/INN); Interferon alfa-2b (USAN); Peginterferon alfa-2a (USAN/INN); Peginterferon alfa-2b (USAN/INN); Interferon beta (JAN); Interferon alfa (NAMALWA) (JP19); Certolizumab pegol (USAN/INN); Eritoran tetrasodium (USAN); Galiximab (USAN/INN); Interferon alfa-n1 (USAN); Interferon alfa-n3 (USAN); Interferon beta-1a (USAN); Isatoribine (USAN); Loxoribine (USAN/INN); Teneliximab (USAN/INN); Thymopentin (USAN/INN); Mifamurtide (USAN); Relacatib (USAN/INN); Rilonacept (USAN/INN); Agatolimod (USAN); Agatolimod sodium (USAN); Albinterferon alfa-2b (USAN); Odanacatib (JAN/USAN); Eritoran sodium (JAN); Losmapimod (USAN/INN); Rintatolimod (USAN/INN); Peginterferon beta-1a (USAN/INN); Vesatolimod (USAN/INN); Ropeginterferon alfa-2b (INN); Bleselumab (USAN/INN); Selicrelumab (USAN/INN); Tomaralimab (USAN); Tilsotolimod (USAN/INN); Tilsotolimod sodium (USAN); Ravagalimab (USAN/INN); Iscalimab (USAN/INN); Mosedipimod (USAN/INN); Selgantolimod (USAN/INN); Zimlovisertib (USAN); Sotigalimab (USAN); Enpatoran (USAN/INN); Cobitolimod (USAN/INN); Cobitolimod sodium (USAN); Eclitasertib (USAN/INN); Emavusertib (USAN/INN); Emavusertib hydrochloride (USAN); Guretolimod (USAN/INN); Davoceticept (USAN/INN); Dazukibart (USAN); Ruzotolimod (USAN/INN); Emavusertib mesylate (USAN); Emavusertib maleate (USAN); Emavusertib phosphate (USAN); emavusertib tosylate (USAN); Paridiprubart (USAN/INN); Lomedeucitinib (USAN); Flizasertib (USAN/INN); Ocadusertib (USAN); Nelitolimod (USAN); Nelitolimod sodium (USAN); Vamikibart (USAN/INN); Vidutolimod (USAN/INN); Oditrasertib (USAN/INN); Zasocitinib (JAN/USAN/INN); Abiprubart (USAN/INN); Pacibekitug (USAN/INN); Resiquimod sulfate (USAN); Envudeucitinib hydrochloride (USAN); Ciltistotug (USAN/INN); Riztunitide (USAN/INN)

Related pathways:
MAPK signaling pathway; Cytokine-cytokine receptor interaction; NF-kappa B signaling pathway; Ubiquitin mediated proteolysis; PI3K-Akt signaling pathway; Apoptosis; Complement and coagulation cascades; JAK-STAT signaling pathway

References:
Kawai T and Akira S. TLR signaling. Semin Immunol 19:24-32 (2007) doi:10.1016/j.smim.2006.12.004
O'Neill LA and Bowie AG. The family of five: TIR-domain-containing adaptors in Toll-like receptor signalling. Nat Rev Immunol 7:353-64 (2007) doi:10.1038/nri2079
Honda K and Taniguchi T. IRFs: master regulators of signalling by Toll-like receptors and cytosolic pattern-recognition receptors. Nat Rev Immunol 6:644-58 (2006) doi:10.1038/nri1900
Uematsu S and Akira S. Toll-like receptors and Type I interferons. J Biol Chem 282:15319-23 (2007) doi:10.1074/jbc.R700009200
Akira S et al. Pathogen recognition and innate immunity. Cell 124:783-801 (2006) doi:10.1016/j.cell.2006.02.015
Yamamoto M et al. TIR domain-containing adaptors define the specificity of TLR signaling. Mol Immunol 40:861-8 (2004) doi:10.1016/j.molimm.2003.10.006
Means TK et al. The Toll-like receptor 5 stimulus bacterial flagellin induces maturation and chemokine production in human dendritic cells. J Immunol 170:5165-75 (2003) doi:10.4049/jimmunol.170.10.5165
Aderem A and Smith KD. A systems approach to dissecting immunity and inflammation. Semin Immunol 16:55-67 (2004) doi:10.1016/j.smim.2003.10.002
Banerjee A and Gerondakis S. Coordinating TLR-activated signaling pathways in cells of the immune system. Immunol Cell Biol 85:420-4 (2007) doi:10.1038/sj.icb.7100098
Loniewski KJ et al. Sensitivity of TLR4- and -7-induced NF kappa B1 p105-TPL2-ERK pathway to TNF-receptor-associated-factor-6 revealed by RNAi in mouse macrophages. Mol Immunol 44:3715-23 (2007) doi:10.1016/j.molimm.2007.04.002
Arbibe L et al. Toll-like receptor 2-mediated NF-kappa B activation requires a Rac1-dependent pathway. Nat Immunol 1:533-40 (2000) doi:10.1038/82797
Uematsu S and Akira S. Toll-like receptors and innate immunity. J Mol Med 84:712-25 (2006) doi:10.1007/s00109-006-0084-y
